MNXR164142: reaction in the MetaNetX namespace

Reaction: a reduced flavin + O2 + 11-hydroxycucurbitadienol = an oxidized flavin + 11-oxocucurbitadienol + 2 H2O
Not balanced or not checked.
Compounds:
- a reduced flavin (MNXM728238; chebi:62787), C12H11N4O2*, charge 0, SMILES [*]N1C2=CC(C)=C(C)C=C2NC2=C1NC(=O)NC2=O
- O2 (MNXM735438; chebi:15379), O2, charge 0, SMILES O=O
- 11-hydroxycucurbitadienol (MNXM745666; chebi:138972), C30H50O2, charge 0, SMILES CC(C)=CCC[C@@H](C)[C@H]1CC[C@@]2(C)[C@@H]3CC=C4[C@@H](CC[C@H](O)C4(C)C)[C@]3(C)[C@H](O)C[C@]12C
- an oxidized flavin (MNXM729100; chebi:60531), C12H8N4O2*, charge -1, SMILES [*]N1C2=CC(C)=C(C)C=C2N=C2C(=O)[N-]C(=O)N=C21
- 11-oxocucurbitadienol (MNXM745667; chebi:138973), C30H48O2, charge 0, SMILES CC(C)=CCC[C@@H](C)[C@H]1CC[C@@]2(C)[C@@H]3CC=C4[C@@H](CC[C@H](O)C4(C)C)[C@]3(C)C(=O)C[C@]12C
- H2O (WATER; mnx:WATER), H2O, charge 0, SMILES [H]O[H]

The same reaction in each source database:
- MetaCyc RXN-18954: 11-hydroxycucurbitadienol + a reduced [NADPH-hemoprotein reductase] + dioxygen => 11-oxocucurbitadienol + an oxidized [NADPH-hemoprotein reductase] + 2 H2O
